S1PR4
Organism: Homo sapiens
Identifier: O95977
Protein name: Sphingosine 1-phosphate receptor 4

Regulation collected from pathway and interaction resources:
1. CREB1 (Cyclic AMP-responsive element-binding protein 1) activates S1PR4 [SPIKE; PMID 20864035]
2. GNAI2 (Guanine nucleotide-binding protein G(i) subunit alpha-2) acts on S1PR4 [CellTalkDB, EMBRACE, Fantom5, STRING, Wang, iTALK; PMID 32196115]
3. 5283560 acts on S1PR4 [Guide2Pharma; PMID 11967257, 12270137]
4. Binding partners, no direction known: GNA12 [HPRD, SPIKE, Wang; PMID 12761884, 16189514]

Intercellular roles and location: cell surface, extracellular, intracellular, plasma membrane, plasma membrane transmembrane, receptor, transmembrane